Regulon: aaeR regulon
Species: Escherichia coli str. K-12 substr. MG1655
Database: Abasy Atlas
Regulator gene: b3243, DNA-binding transcriptional activator AaeR

Activated targets (3):
- aaeA (b3241), hydroxylated, aromatic carboxylic acid efflux transporter - putative membrane fusion protein: strong evidence
- aaeX (b3242), hypothetical protein: strong evidence
- aaeB (b3240), hydroxylated, aromatic carboxylic acid efflux transporter - putative membrane subunit: strong evidence
